UDP-4-deoxy-4-formamido-beta-L-arabinose biosynthesis in Shigella boydii serotype 18 (strain CDC 3083-94 / BS512)

Class: Nucleotide-sugar biosynthesis

Sub-pathway: UDP-4-deoxy-4-formamido-beta-L-arabinose from UDP-alpha-D-glucuronate
Step 1 of 3: Putative bifunctional polymyxin resistance protein ArnA, gene arnA (SbBS512_E2631), UniProt B2TW38, EC 2.1.2.13, 1.1.1.305
  UDP-alpha-D-glucuronate + NAD(+) = UDP-beta-L-threo-pentopyranos-4-ulose + CO2 + NADH [RHEA:24702]
  UDP-4-amino-4-deoxy-beta-L-arabinose + (6R)-10-formyltetrahydrofolate = UDP-4-deoxy-4-formamido-beta-L-arabinose + (6S)-5,6,7,8-tetrahydrofolate + H(+) [RHEA:24706]
  Function: Bifunctional enzyme that catalyzes the oxidative decarboxylation of UDP-glucuronic acid (UDP-GlcUA) to UDP-4-keto-arabinose (UDP-Ara4O) and the addition of a formyl group to UDP-4-amino-4-deoxy-L-arabinose (UDP-L-Ara4N) to form UDP-L-4-formamido-arabinose (UDP-L-Ara4FN). The modified arabinose is attached to lipid A and is required for resistance to polymyxin and cationic antimicrobial peptides (By similarity).
Step 3 of 3: Putative bifunctional polymyxin resistance protein ArnA, gene arnA (SbBS512_E2631), UniProt B2TW38, EC 2.1.2.13, 1.1.1.305
  UDP-alpha-D-glucuronate + NAD(+) = UDP-beta-L-threo-pentopyranos-4-ulose + CO2 + NADH [RHEA:24702]
  UDP-4-amino-4-deoxy-beta-L-arabinose + (6R)-10-formyltetrahydrofolate = UDP-4-deoxy-4-formamido-beta-L-arabinose + (6S)-5,6,7,8-tetrahydrofolate + H(+) [RHEA:24706]
